ACAA2
Organism: Homo sapiens
Identifier: P42765
Protein name: 3-ketoacyl-CoA thiolase, mitochondrial

Regulation collected from pathway and interaction resources:
- Binding partners, no direction known: SCP2 [HPRD, SPIKE; PMID 10856712, 16189514]

Intercellular roles and location: intracellular